Pathway figure: Wnt signaling pathways
Paper: Wnt Signaling Cascade in Dendritic Cells and Regulation of Anti-tumor Immunity. Amol Suryawanshi, et al. Front Immunol. 2020;11:122. PMC7039855, F1
Candidate Homo sapiens genes, from OCR of the figure and alias matching: ROR2, ROR1, TNKS, APC, RAC1, RHOA, JUN, BCL9, GSK3B

Caption: The Wnt signaling pathways. Wnt ligands bind to Frizzled (Fzd) receptors and activate the canonical Wnt pathway that is dependent on co-receptors LRP5/6 and β-catenin, and the non-canonical Wnt pathway that is independent of β-catenin. (A) The canonical Wnt pathway. In the absence of Wnt signaling (off state), free β-catenin in the cytoplasm is sequestered by adenomatus polyposis coli (APC)/Axin/CK1α/GSK3β complex, leading to its phosphorylation by glycogen synthase kinase 3β (GSK-3β) which targets it for degradation via the ubiquitin–proteosome pathway. Wnts binding Fzd receptors and LRP5/6 co-receptors (on state) recruits DVL resulting in disassembly of (APC)/Axin/CK1α/GSK3β complex, and the accumulation and translocation of unphosphorylated β-catenin to the nucleus. β-catenin translocation to nucleus results in the displacement of the co-repressor Groucho on the TCF/LEF transcription factor and the recruitment of co-activators, such as BCL9, CBP, and PYGO resulting in the transcription of target genes. Moreover, cytoplasmic TNKS ubiquitinates Axin, targeting it for proteasomal degradation and causing disassembly of the β-catenin destruction complex. (B) Wnts also activate non-canonical pathways, such as the planar cell polarity pathway and the Wnt-Ca++pathway. The planar cell polarity pathway regulates cytoskeletal organization through Rhoa and Rock whereas the Wnt-Ca++pathway activates several transcription factors, such as NFAT, AP1, JUN, CREB by β-catenin-independent mechanisms.
